EC 2.7.4.11: (deoxy)adenylate kinase

Reaction catalysed:
- dAMP + ATP = dADP + ADP
Comments:
- AMP can also act as acceptor.
Class: Transferases (EC 2.-.-.-) > Transferring phosphorus-containing groups (EC 2.7.-.-) > Phosphotransferases with a phosphate group as acceptor (EC 2.7.4.-)
Rhea reactions: dAMP + ATP = dADP + ADP (RHEA:23100)
